Pathway figure: RAF fusion genes in prostate and gastric cancer and melanoma
Paper: RAF translocations expand cancer targets. Martin McMahon. Nat Med. 2010 Jul;16(7):749-750. PMC4263025, F1
Candidate Homo sapiens genes, from OCR of the figure and alias matching: BRAF, AGTRAP, ESRP1, RAF1

Caption: RAF fusion genes in prostate and gastric cancer and melanoma. The RAF family of protein kinases are activated by RAS GTPases. In turn, RAF kinases activate the protein kinases MEK1 and MEK2 by serine phosphorylation at two sites within the activation segment of the kinase domain. MEK1 and MEK2 activate the ERK MAP kinases by phosphorylation of a threonine and a tyrosine residue in the activation segment of the kinase domain. Among the plethora of ERK1/2 MAP kinase targets are a number of ETS family transcription factors, which are also implicated in prostate carcinogenesis, as ETS genes are frequent targets of chromosome translocations,. Palanisamy et al. identified fusion transcripts resulting from chromosome translocations that lead to expression of three fusion genes: SLC45A3-BRAF or ESRP1-RAF2 in prostate cancer or type 1 angiotensin II receptor–associated protein (AGTRAP) BRAF in gastric cancer. The SCL45A3-BRAF fusion mRNA encodes a 329–amino acid protein that comprises only a C-terminal fragment of BRAF. By contrast, the ESRP1-RAF2 and AGTRAP-BRAF fusions encode proteins with substantial contribution of N-terminal sequences from the RAF fusion partner. The common feature of the proteins encoded by these fusion mRNAs is the presence of a RAF kinase domain that is likely to be constitutively activated. A large number of pharmacological inhibitors of the RAF→MEK→ERK MAP kinase pathway are being developed, a subset of which are listed in the figure.
